Hydrogen Peroxide (part 5 of 7)
Mus musculus, Comparative Toxicogenomics Database, MeSH D006861

- Fulvestrant inhibits the reaction [Resveratrol inhibits the reaction [Hydrogen Peroxide results in increased cell death]], in Myoblasts, Cell Line (PMID 24361291)
- Hydrogen Peroxide results in increased cell death, in Astrocytes, Cells, Cultured (PMID 21219333)
- Hydrogen Peroxide results in increased cell death, in Myoblasts, Cell Line (PMID 24361291)
- Hydrogen Peroxide results in increased cell death, in Retinal Pigment Epithelium, Cell Line, Transformed (PMID 26847702)
- Hydrogen Peroxide results in increased cell death, in Embryo, Mammalian, Fibroblasts (PMID 20713718)
- Hydrogen Peroxide results in increased cell death, in NIH 3T3 Cells (PMID 28975372)
- Hydrogen Peroxide results in increased cell death, in Embryo, Mammalian, Fibroblasts, Cells, Cultured (PMID 28077425)
- Hydrogen Peroxide results in increased cell death, in Myoblasts, Cell Line, Transformed (PMID 26218895)
- NME1 protein affects the reaction [Hydrogen Peroxide results in increased cell death], in Embryo, Mammalian, Fibroblasts, Cells, Cultured (PMID 28077425)
- N-(oxo-5,6-dihydrophenanthridin-2-yl)-N,N-dimethylacetamide hydrochloride inhibits the reaction [Hydrogen Peroxide results in increased cell death], in Myoblasts, Cell Line, Transformed (PMID 26218895)
- [PARP1 protein results in increased susceptibility to Hydrogen Peroxide] which results in increased cell death, in Muscle Fibers, Skeletal, Cell Line (PMID 26218895)
- [PI103 co-treated with Hydrogen Peroxide] results in increased cell death, in Tumor Cells, Cultured (PMID 27494022)
- polydatin inhibits the reaction [Hydrogen Peroxide results in increased cell death], in Myoblasts, Cell Line (PMID 24361291)
- PRDX6 protein inhibits the reaction [FKBP4 protein affects the reaction [Hydrogen Peroxide results in increased cell death]], in Embryo, Mammalian, Fibroblasts (PMID 20713718)
- pterostilbene inhibits the reaction [Hydrogen Peroxide results in increased cell death], in Myoblasts, Cell Line (PMID 24361291)
- [Quercetin co-treated with Hydrogen Peroxide] results in increased cell death, in Tumor Cells, Cultured (PMID 27494022)
- Resveratrol inhibits the reaction [Hydrogen Peroxide results in increased cell death], in Myoblasts, Cell Line (PMID 24361291)
- SOD2 mutant form inhibits the reaction [polydatin inhibits the reaction [Hydrogen Peroxide results in increased cell death]], in Myoblasts, Cell Line (PMID 24361291)
- SOD2 mutant form inhibits the reaction [pterostilbene inhibits the reaction [Hydrogen Peroxide results in increased cell death]], in Myoblasts, Cell Line (PMID 24361291)
- 2,3-bis(4-hydroxyphenyl)-propionitrile inhibits the reaction [Hydrogen Peroxide affects cell death in response to hydrogen peroxide], in Myoblasts, Cells, Cultured (PMID 23526725)
- Coumestrol inhibits the reaction [Hydrogen Peroxide affects cell death in response to hydrogen peroxide], in Myoblasts, Cell Line (PMID 23526725)
- daidzein inhibits the reaction [Hydrogen Peroxide affects cell death in response to hydrogen peroxide], in Myoblasts, Cell Line (PMID 23526725)
- ESR2 protein affects the reaction [2,3-bis(4-hydroxyphenyl)-propionitrile inhibits the reaction [Hydrogen Peroxide affects cell death in response to hydrogen peroxide]], in Myoblasts, Cells, Cultured (PMID 23526725)
- ESR2 protein affects the reaction [Resveratrol inhibits the reaction [Hydrogen Peroxide affects cell death in response to hydrogen peroxide]], in Myoblasts, Cells, Cultured (PMID 23526725)
- Fulvestrant inhibits the reaction [Coumestrol inhibits the reaction [Hydrogen Peroxide affects cell death in response to hydrogen peroxide]], in Myoblasts, Cell Line (PMID 23526725)
- Fulvestrant inhibits the reaction [daidzein inhibits the reaction [Hydrogen Peroxide affects cell death in response to hydrogen peroxide]], in Myoblasts, Cell Line (PMID 23526725)
- Fulvestrant inhibits the reaction [Genistein inhibits the reaction [Hydrogen Peroxide affects cell death in response to hydrogen peroxide]], in Myoblasts, Cell Line (PMID 23526725)
- Fulvestrant inhibits the reaction [kaempferol inhibits the reaction [Hydrogen Peroxide affects cell death in response to hydrogen peroxide]], in Myoblasts, Cell Line (PMID 23526725)
- Fulvestrant inhibits the reaction [Resveratrol inhibits the reaction [Hydrogen Peroxide affects cell death in response to hydrogen peroxide]], in Myoblasts, Cell Line (PMID 23526725)
- Genistein inhibits the reaction [Hydrogen Peroxide affects cell death in response to hydrogen peroxide], in Myoblasts, Cell Line (PMID 23526725)
- Hydrogen Peroxide affects cell death in response to hydrogen peroxide, in Myoblasts, Cell Line (PMID 23526725)
- Hydrogen Peroxide results in increased cell death in response to hydrogen peroxide, in Brain, Microglia, Cell Line (PMID 28098360)
- isoliquiritigenin inhibits the reaction [Hydrogen Peroxide affects cell death in response to hydrogen peroxide], in Myoblasts, Cell Line (PMID 23526725)
- kaempferol inhibits the reaction [Hydrogen Peroxide affects cell death in response to hydrogen peroxide], in Myoblasts, Cell Line (PMID 23526725)
- morroniside inhibits the reaction [Hydrogen Peroxide results in increased cell death in response to hydrogen peroxide], in Brain, Microglia, Cell Line (PMID 28098360)
- Resveratrol inhibits the reaction [Hydrogen Peroxide affects cell death in response to hydrogen peroxide], in Myoblasts, Cell Line (PMID 23526725)
- SOD2 protein affects the reaction [daidzein inhibits the reaction [Hydrogen Peroxide affects cell death in response to hydrogen peroxide]], in Myoblasts, Cell Line (PMID 23526725)
- SOD2 protein affects the reaction [Genistein inhibits the reaction [Hydrogen Peroxide affects cell death in response to hydrogen peroxide]], in Myoblasts, Cell Line (PMID 23526725)
- SOD2 protein affects the reaction [isoliquiritigenin inhibits the reaction [Hydrogen Peroxide affects cell death in response to hydrogen peroxide]], in Myoblasts, Cell Line (PMID 23526725)
- SOD2 protein affects the reaction [kaempferol inhibits the reaction [Hydrogen Peroxide affects cell death in response to hydrogen peroxide]], in Myoblasts, Cell Line (PMID 23526725)
- SOD2 protein affects the reaction [Resveratrol inhibits the reaction [Hydrogen Peroxide affects cell death in response to hydrogen peroxide]], in Myoblasts, Cell Line (PMID 23526725)
- baicalin inhibits the reaction [Hydrogen Peroxide results in decreased cell growth], in Liver, Cell Line (PMID 29031535)
- Hydrogen Peroxide results in decreased cell growth, in Liver, Cell Line (PMID 29031535)
- 3-methyladenine inhibits the reaction [procyanidin B2 inhibits the reaction [Hydrogen Peroxide results in decreased cell population proliferation]], in Ovarian Follicle, Granulosa Cells, Cells, Cultured (PMID 27057282)
- Acetylcysteine inhibits the reaction [Hydrogen Peroxide results in decreased cell population proliferation], in Osteoblasts, Cell Line (PMID 25130202)
- Bilirubin inhibits the reaction [Hydrogen Peroxide results in decreased cell population proliferation], in Pulmonary Alveoli, Epithelial Cells, Cell Line (PMID 22138401)
- FOXO1 protein affects the reaction [procyanidin B2 inhibits the reaction [Hydrogen Peroxide results in decreased cell population proliferation]], in Ovarian Follicle, Granulosa Cells, Cells, Cultured (PMID 27057282)
- [Hydrogen Peroxide co-treated with Staurosporine] results in decreased cell population proliferation, in Neurons, Cell Line (PMID 23293585)
- Hydrogen Peroxide results in decreased cell population proliferation, in Neurons, Cell Line (PMID 23293585)
- Hydrogen Peroxide results in decreased cell population proliferation, in Retina, Ganglia, Cells, Cultured (PMID 23293585)
- Hydrogen Peroxide results in decreased cell population proliferation, in Osteoblasts, Cell Line (PMID 25130202)
- Hydrogen Peroxide results in decreased cell population proliferation, in Pulmonary Alveoli, Epithelial Cells, Cell Line (PMID 22138401)
- Hydrogen Peroxide results in decreased cell population proliferation, in Ovarian Follicle, Granulosa Cells, Cells, Cultured (PMID 27057282)
- [Hydrogen Peroxide results in increased cellular detoxification of hydrogen peroxide] which results in increased cell population proliferation, in Embryo, Mammalian, Fibroblasts (PMID 22308036)
- myricitrin inhibits the reaction [Hydrogen Peroxide results in decreased cell population proliferation], in Osteoblasts, Cell Line (PMID 25130202)
- NFE2L2 protein affects the reaction [[Hydrogen Peroxide results in increased cellular detoxification of hydrogen peroxide] which results in increased cell population proliferation], in Embryo, Mammalian, Fibroblasts (PMID 22308036)
- Niacinamide inhibits the reaction [Resveratrol inhibits the reaction [[Hydrogen Peroxide co-treated with Staurosporine] results in decreased cell population proliferation]], in Neurons, Cell Line (PMID 23293585)
- [PI103 co-treated with Hydrogen Peroxide] results in decreased cell population proliferation, in Tumor Cells, Cultured (PMID 27494022)
- procyanidin B2 inhibits the reaction [Hydrogen Peroxide results in decreased cell population proliferation], in Ovarian Follicle, Granulosa Cells, Cells, Cultured (PMID 27057282)
- PSMB9 protein affects the reaction [[Hydrogen Peroxide results in increased cellular detoxification of hydrogen peroxide] which results in increased cell population proliferation], in Embryo, Mammalian, Fibroblasts (PMID 22308036)
- PSME1 protein affects the reaction [[Hydrogen Peroxide results in increased cellular detoxification of hydrogen peroxide] which results in increased cell population proliferation], in Embryo, Mammalian, Fibroblasts (PMID 22308036)
- [Quercetin co-treated with Hydrogen Peroxide] results in decreased cell population proliferation, in Tumor Cells, Cultured (PMID 27494022)
- Quercetin inhibits the reaction [Hydrogen Peroxide results in decreased cell population proliferation], in Pulmonary Alveoli, Epithelial Cells, Cell Line (PMID 22138401)
- Resveratrol inhibits the reaction [[Hydrogen Peroxide co-treated with Staurosporine] results in decreased cell population proliferation], in Neurons, Cell Line (PMID 23293585)
- Resveratrol inhibits the reaction [Hydrogen Peroxide results in decreased cell population proliferation], in Retina, Ganglia, Cells, Cultured (PMID 23293585)
- SIRT1 mutant form inhibits the reaction [Resveratrol inhibits the reaction [Hydrogen Peroxide results in decreased cell population proliferation]], in Retina, Ganglia, Cells, Cultured (PMID 23293585)
- tin protoporphyrin IX inhibits the reaction [Quercetin inhibits the reaction [Hydrogen Peroxide results in decreased cell population proliferation]], in Pulmonary Alveoli, Epithelial Cells, Cell Line (PMID 22138401)
- tricarbonyldichlororuthenium (II) dimer inhibits the reaction [Hydrogen Peroxide results in decreased cell population proliferation], in Pulmonary Alveoli, Epithelial Cells, Cell Line (PMID 22138401)
- 2-aminoethyl diphenylborinate inhibits the reaction [Buthionine Sulfoximine promotes the reaction [Hydrogen Peroxide affects cellular calcium ion homeostasis]], in Kidney Tubules, Collecting, Cell Line (PMID 33309544)
- 2-aminoethyl diphenylborinate inhibits the reaction [Hydrogen Peroxide affects cellular calcium ion homeostasis], in Kidney Tubules, Collecting, Cell Line (PMID 33309544)
- 3,4-dihydro-5-(4-(1-piperidinyl)butoxy)-1(2H)-isoquinolinone inhibits the reaction [Buthionine Sulfoximine promotes the reaction [Hydrogen Peroxide affects cellular calcium ion homeostasis]], in Kidney Tubules, Collecting, Cell Line (PMID 33309544)
- Buthionine Sulfoximine promotes the reaction [Hydrogen Peroxide affects cellular calcium ion homeostasis], in Kidney Tubules, Collecting, Cell Line (PMID 33309544)
- [Glutathione co-treated with 2-aminoethyl diphenylborinate] inhibits the reaction [Buthionine Sulfoximine promotes the reaction [Hydrogen Peroxide affects cellular calcium ion homeostasis]], in Kidney Tubules, Collecting, Cell Line (PMID 33309544)
- [Glutathione co-treated with 2-aminoethyl diphenylborinate] inhibits the reaction [Hydrogen Peroxide affects cellular calcium ion homeostasis], in Kidney Tubules, Collecting, Cell Line (PMID 33309544)
- Glutathione inhibits the reaction [Buthionine Sulfoximine promotes the reaction [Hydrogen Peroxide affects cellular calcium ion homeostasis]], in Kidney Tubules, Collecting, Cell Line (PMID 33309544)
- Glutathione inhibits the reaction [Hydrogen Peroxide affects cellular calcium ion homeostasis], in Kidney Tubules, Collecting, Cell Line (PMID 33309544)
- Hydrogen Peroxide affects cellular calcium ion homeostasis, in Kidney Tubules, Collecting, Cell Line (PMID 33309544)
- N-(oxo-5,6-dihydrophenanthridin-2-yl)-N,N-dimethylacetamide hydrochloride inhibits the reaction [Buthionine Sulfoximine promotes the reaction [Hydrogen Peroxide affects cellular calcium ion homeostasis]], in Kidney Tubules, Collecting, Cell Line (PMID 33309544)
- Hydrogen Peroxide results in increased cellular detoxification of hydrogen peroxide, in Embryo, Mammalian, Fibroblasts (PMID 22308036)
- BACH1 protein affects the reaction [Hydrogen Peroxide results in decreased cellular metabolic process], in Bone and Bones, Cell Line (PMID 31194955)
- Hydrogen Peroxide results in decreased cellular metabolic process, in Bone and Bones, Cell Line (PMID 31194955)
- Hydrogen Peroxide results in decreased cellular metabolic process, in Myoblasts, Cell Line, Transformed (PMID 26218895)
- Hydrogen Peroxide results in decreased cellular metabolic process, in Leydig Cells, Cell Line (PMID 27267904)
- Hydrogen Peroxide results in decreased cellular metabolic process, in Hippocampus, Cell Line, Transformed (PMID 26447207)
- Hydrogen Peroxide results in decreased cellular metabolic process, in Hippocampus (PMID 33631299)
- Hydrogen Peroxide results in decreased cellular metabolic process, in Organ of Corti, Cell Line, Transformed (PMID 34228970)
- Hydrogen Peroxide results in decreased cellular metabolic process, in Islets of Langerhans (PMID 29658312)
- N-(oxo-5,6-dihydrophenanthridin-2-yl)-N,N-dimethylacetamide hydrochloride inhibits the reaction [Hydrogen Peroxide results in decreased cellular metabolic process], in Myoblasts, Cell Line, Transformed (PMID 26218895)
- SN50 peptide inhibits the reaction [Hydrogen Peroxide results in decreased cellular metabolic process], in Hippocampus, Cell Line, Transformed (PMID 26447207)
- Hydrogen Peroxide results in increased cellular response to DNA damage stimulus, in Mitochondria (PMID 28286206)
- Hydrogen Peroxide results in increased cellular response to DNA damage stimulus, in Embryo, Mammalian, Fibroblasts, Cells, Cultured (PMID 32585298)
- [sodium arsenite results in increased cellular response to UV-B] which results in increased abundance of Hydrogen Peroxide, in Skin, Epithelial Cells, Cell Line (PMID 30456849)
- CAV1 protein promotes the reaction [Hydrogen Peroxide results in increased cellular senescence], in Embryonic Structures, Fibroblasts (PMID 25512378)
- Hydrogen Peroxide results in increased cellular senescence, in Embryonic Structures, Fibroblasts (PMID 25512378)
- Hydrogen Peroxide results in increased cellular senescence, in Microglia, Cell Line, Transformed (PMID 28739487)
- TRP53 gene mutant form inhibits the reaction [CAV1 protein promotes the reaction [Hydrogen Peroxide results in increased cellular senescence]], in Embryonic Structures, Fibroblasts (PMID 25512378)
- TRP53 gene mutant form inhibits the reaction [Hydrogen Peroxide results in increased cellular senescence], in Embryonic Structures, Fibroblasts (PMID 25512378)
- fatostatin inhibits the reaction [Hydrogen Peroxide results in increased cholesterol biosynthetic process], in Aorta, Myocytes, Smooth Muscle, Cell Line, Intracellular Space (PMID 29499335)
- Hydrogen Peroxide results in increased cholesterol biosynthetic process, in Aorta, Myocytes, Smooth Muscle, Cell Line, Intracellular Space (PMID 29499335)
- LDLR protein affects the reaction [Hydrogen Peroxide results in increased cholesterol biosynthetic process], in Aorta, Myocytes, Smooth Muscle, Cell Line, Intracellular Space (PMID 29499335)
- Metformin inhibits the reaction [Hydrogen Peroxide results in increased cholesterol biosynthetic process], in Aorta, Myocytes, Smooth Muscle, Cell Line, Intracellular Space (PMID 29499335)
- endotoxin, Escherichia coli inhibits the reaction [Hydrogen Peroxide results in increased chromosome condensation], in Bone Marrow, Macrophages (PMID 30502458)
- Hydrogen Peroxide results in increased chromosome condensation, in Bone Marrow, Macrophages (PMID 30502458)
- N-(oxo-5,6-dihydrophenanthridin-2-yl)-N,N-dimethylacetamide hydrochloride inhibits the reaction [Hydrogen Peroxide results in increased chromosome condensation], in Bone Marrow, Macrophages (PMID 30502458)
- BMAL1 protein affects the reaction [Polyphenols inhibits the reaction [Hydrogen Peroxide results in decreased cytochrome-c oxidase activity]], in Hepatocytes, Cells, Cultured, Mitochondria (PMID 30316844)
- Hydrogen Peroxide results in decreased cytochrome-c oxidase activity, in Hepatocytes, Cells, Cultured, Mitochondria (PMID 30316844)
- Polyphenols inhibits the reaction [Hydrogen Peroxide results in decreased cytochrome-c oxidase activity], in Hepatocytes, Cells, Cultured, Mitochondria (PMID 30316844)
- [Acrylamide affects detection of oxidative stress] which results in increased abundance of Hydrogen Peroxide, in Ovary (PMID 34906654)
- [Cantharidin results in increased detection of oxidative stress] which results in increased abundance of Hydrogen Peroxide, in Kidney (PMID 36907384)
- decursin inhibits the reaction [[Streptozocin results in increased detection of oxidative stress] which results in increased abundance of Hydrogen Peroxide], in Sciatic Nerve (PMID 39299373)
- decursin inhibits the reaction [[Streptozocin results in increased detection of oxidative stress] which results in increased abundance of Hydrogen Peroxide], in Ganglia, Spinal (PMID 39299373)
- decursin inhibits the reaction [[Streptozocin results in increased detection of oxidative stress] which results in increased abundance of Hydrogen Peroxide], in Spinal Cord (PMID 39299373)
- [Dinitrochlorobenzene results in increased detection of oxidative stress] which results in increased abundance of Hydrogen Peroxide, in Skin (PMID 34651546)
- [Doxorubicin results in increased detection of oxidative stress] which results in increased abundance of Hydrogen Peroxide, in Myocardium (PMID 39089415)
- [Glyphosate results in increased detection of oxidative stress] which results in increased abundance of Hydrogen Peroxide, in Liver (PMID 36608876)
- Hydrogen Peroxide inhibits the reaction [epigallocatechin gallate inhibits the reaction [[mono-(2-ethylhexyl)phthalate results in increased detection of oxidative stress] which results in increased abundance of Reactive Oxygen Species]], in Spermatocytes, Cell Line (PMID 37286014)
- Hydrogen Peroxide inhibits the reaction [epigallocatechin gallate inhibits the reaction [[mono-(2-ethylhexyl)phthalate results in increased detection of oxidative stress] which results in increased abundance of Reactive Oxygen Species]], in Spermatogonia, Cell Line, Transformed (PMID 37286014)
- Hydrogen Peroxide results in increased detection of oxidative stress, in Lung (PMID 32976959)
- Hydrogen Peroxide results in increased detection of oxidative stress, in Pulmonary Alveoli, Macrophages (PMID 32976959)
- Hydrogen Peroxide results in increased detection of oxidative stress, in Spermatogonia, Cell Line, Transformed (PMID 37286014)
- Hydrogen Peroxide results in increased detection of oxidative stress, in Spermatocytes, Cell Line (PMID 37286014)
- [Hydrogen Peroxide results in increased detection of oxidative stress] which results in increased abundance of Reactive Oxygen Species, in Spermatogonia, Cell Line, Transformed (PMID 37286014)
- [Hydrogen Peroxide results in increased detection of oxidative stress] which results in increased abundance of Reactive Oxygen Species, in Spermatocytes, Cell Line (PMID 37286014)
- [Streptozocin results in increased detection of oxidative stress] which results in increased abundance of Hydrogen Peroxide, in Sciatic Nerve (PMID 39299373)
- [Streptozocin results in increased detection of oxidative stress] which results in increased abundance of Hydrogen Peroxide, in Ganglia, Spinal (PMID 39299373)
- [Streptozocin results in increased detection of oxidative stress] which results in increased abundance of Hydrogen Peroxide, in Spinal Cord (PMID 39299373)
- sulforaphane inhibits the reaction [[Dinitrochlorobenzene results in increased detection of oxidative stress] which results in increased abundance of Hydrogen Peroxide], in Skin (PMID 34651546)
- [Telbivudine results in increased detection of oxidative stress] which results in increased abundance of Hydrogen Peroxide, in Quadriceps Muscle, Mitochondria (PMID 37659625)
- Hydrogen Peroxide results in increased DNA conformation change, in Mitochondria (PMID 28286206)
- [SOD2 mutant form results in decreased fat cell differentiation] inhibits the reaction [Hydrogen Peroxide results in increased cleavage of PARP1 protein], in 3T3-L1 Cells (PMID 24740755)
- [SOD2 mutant form results in decreased fat cell differentiation] inhibits the reaction [Hydrogen Peroxide results in increased expression of HMOX1 protein], in 3T3-L1 Cells (PMID 24740755)
- [Hydrogen Peroxide affects mitotic cell cycle process] which results in decreased G0 to G1 transition, in Organ of Corti, Cell Line, Transformed (PMID 34228970)
- AKR7A5 protein inhibits the reaction [Hydrogen Peroxide results in decreased glutathione biosynthetic process], in Lung, Cell Line (PMID 24590062)
- Hydrogen Peroxide results in decreased glutathione biosynthetic process, in Aorta, Myocytes, Smooth Muscle, Cell Line, Cytosol (PMID 29499335)
- Hydrogen Peroxide results in decreased glutathione biosynthetic process, in Aorta, Myocytes, Smooth Muscle, Cell Line, Mitochondria (PMID 29499335)
- Hydrogen Peroxide results in increased glutathione biosynthetic process, in Embryo, Mammalian, Fibroblasts (PMID 27119504)
- Metformin inhibits the reaction [Hydrogen Peroxide results in decreased glutathione biosynthetic process], in Aorta, Myocytes, Smooth Muscle, Cell Line, Cytosol (PMID 29499335)
- Metformin inhibits the reaction [Hydrogen Peroxide results in decreased glutathione biosynthetic process], in Aorta, Myocytes, Smooth Muscle, Cell Line, Mitochondria (PMID 29499335)
- TRP73 protein affects the reaction [Hydrogen Peroxide results in increased glutathione biosynthetic process], in Embryo, Mammalian, Fibroblasts (PMID 27119504)
- [1,2-dithiol-3-thione results in increased activity of NFE2L2 protein] inhibits the reaction [Hydrogen Peroxide results in increased glutathione metabolic process], in Embryonic Structures (PMID 22495766)
- Hydrogen Peroxide affects glutathione metabolic process, in Organ of Corti, Cell Line, Transformed (PMID 34228970)
- [Hydrogen Peroxide affects glutathione metabolic process] which results in increased abundance of Glutathione, in Organ of Corti, Cell Line, Transformed (PMID 34228970)
- Hydrogen Peroxide results in increased glutathione metabolic process, in Embryonic Structures (PMID 22495766)
- [Hydrogen Peroxide co-treated with sodium arsenite] results in increased hydrogen peroxide biosynthetic process, in Testis (PMID 30195209)
- [Acetaminophen affects hydrogen peroxide metabolic process] which results in increased abundance of Hydrogen Peroxide, in Liver (PMID 33571619)
- [Acetaminophen affects hydrogen peroxide metabolic process] which results in increased abundance of Hydrogen Peroxide, in Hepatocytes, Cells, Cultured (PMID 33571619)
- Acetylcysteine inhibits the reaction [[Sodium Azide affects hydrogen peroxide metabolic process] which results in increased abundance of Hydrogen Peroxide], in Cerebral Cortex, Pyramidal Cells, Cells, Cultured (PMID 28876976)
- [Acrylamide affects hydrogen peroxide metabolic process] which results in increased abundance of Hydrogen Peroxide, in Leydig Cells, Cell Line (PMID 28067054)
- [Acrylamide affects hydrogen peroxide metabolic process] which results in increased abundance of Hydrogen Peroxide, in Sertoli Cells, Cell Line (PMID 28067054)
- [[Air Pollutants results in increased abundance of [Ozone co-treated with Soot]] which affects hydrogen peroxide metabolic process] which results in increased abundance of Hydrogen Peroxide, in Lung (PMID 34911549)
- Ascorbic Acid inhibits the reaction [[glycidamide affects hydrogen peroxide metabolic process] which results in increased abundance of Hydrogen Peroxide], in Sertoli Cells, Cell Line (PMID 32632975)
- [Atrazine affects hydrogen peroxide metabolic process] which results in increased abundance of Hydrogen Peroxide, in Kidney (PMID 30360616)
- [Atrazine affects hydrogen peroxide metabolic process] which results in increased abundance of Hydrogen Peroxide, in Cerebrum (PMID 36216167)
- [Cadmium Chloride affects hydrogen peroxide metabolic process] which results in increased export of Hydrogen Peroxide, in Testis, Cell Line, Transformed, Extracellular Fluid (PMID 36731763)
- [[Cadmium Chloride results in increased abundance of Cadmium] which results in increased hydrogen peroxide metabolic process] which results in increased abundance of Hydrogen Peroxide, in Serum (PMID 31876186)
- Carbidopa inhibits the reaction [[Carbon Tetrachloride affects hydrogen peroxide metabolic process] which results in increased abundance of Hydrogen Peroxide], in Liver (PMID 35202708)
- Carbidopa promotes the reaction [sarpogrelate inhibits the reaction [[Carbon Tetrachloride affects hydrogen peroxide metabolic process] which results in increased abundance of Hydrogen Peroxide]], in Liver (PMID 35202708)
- [Carbon Tetrachloride affects hydrogen peroxide metabolic process] which results in increased abundance of Hydrogen Peroxide, in Liver (PMID 35202708)
- [Colistin affects hydrogen peroxide metabolic process] which results in increased abundance of Hydrogen Peroxide, in Kidney (PMID 34560125)
- Curcumin inhibits the reaction [[[Cadmium Chloride results in increased abundance of Cadmium] which results in increased hydrogen peroxide metabolic process] which results in increased abundance of Hydrogen Peroxide], in Serum (PMID 31876186)
- [Dextran Sulfate affects hydrogen peroxide metabolic process] which results in increased abundance of Hydrogen Peroxide, in Testis (PMID 28421826)
- [[Ethanol co-treated with Galactose] affects hydrogen peroxide metabolic process] which results in increased abundance of Hydrogen Peroxide, in Serum (PMID 33516661)
- [Galactose affects hydrogen peroxide metabolic process] which results in increased abundance of Hydrogen Peroxide, in Serum (PMID 33516661)
- [Galactose affects hydrogen peroxide metabolic process] which results in increased abundance of Hydrogen Peroxide, in Brain (PMID 33516661)
- gingerol inhibits the reaction [[Dextran Sulfate affects hydrogen peroxide metabolic process] which results in increased abundance of Hydrogen Peroxide], in Testis (PMID 28421826)
- [glycidamide affects hydrogen peroxide metabolic process] which results in increased abundance of Hydrogen Peroxide, in Sertoli Cells, Cell Line (PMID 28067054, 32632975)
- [glycidamide affects hydrogen peroxide metabolic process] which results in increased abundance of Hydrogen Peroxide, in Leydig Cells, Cell Line (PMID 28067054)
- [Lycopene affects hydrogen peroxide metabolic process] which results in decreased abundance of Hydrogen Peroxide, in Kidney (PMID 30360616)
- Lycopene inhibits the reaction [[Atrazine affects hydrogen peroxide metabolic process] which results in increased abundance of Hydrogen Peroxide], in Kidney (PMID 30360616)
- Lycopene inhibits the reaction [[Atrazine affects hydrogen peroxide metabolic process] which results in increased abundance of Hydrogen Peroxide], in Cerebrum (PMID 36216167)
- sarpogrelate inhibits the reaction [[Carbon Tetrachloride affects hydrogen peroxide metabolic process] which results in increased abundance of Hydrogen Peroxide], in Liver (PMID 35202708)
- sarpogrelate promotes the reaction [Carbidopa inhibits the reaction [[Carbon Tetrachloride affects hydrogen peroxide metabolic process] which results in increased abundance of Hydrogen Peroxide]], in Liver (PMID 35202708)
- [Silicon affects hydrogen peroxide metabolic process] which results in increased abundance of Hydrogen Peroxide, in Lung (PMID 34252510)
- [SIRT6 protein affects hydrogen peroxide metabolic process] which affects the abundance of Hydrogen Peroxide, in Lung (PMID 36356655)
- [SIRT6 protein affects hydrogen peroxide metabolic process] which affects the abundance of Hydrogen Peroxide, in Heart (PMID 36356655)
- [SIRT6 protein affects hydrogen peroxide metabolic process] which affects the abundance of Hydrogen Peroxide, in Liver (PMID 36356655)
- [sodium arsenite affects hydrogen peroxide metabolic process] which results in increased abundance of Hydrogen Peroxide, in Leydig Cells, Cell Line (PMID 30207182)
- [sodium arsenite affects hydrogen peroxide metabolic process] which results in increased abundance of Hydrogen Peroxide, in Sertoli Cells, Cell Line (PMID 30207182)
- [sodium arsenite affects hydrogen peroxide metabolic process] which results in increased abundance of Hydrogen Peroxide, in Liver (PMID 36557995)
- [[sodium arsenite results in increased abundance of Arsenic] which affects hydrogen peroxide metabolic process] which results in increased abundance of Hydrogen Peroxide, in Leydig Cells, Cell Line (PMID 35714946)
